Organism: Escherichia coli K-12 MG1655
Source: EcoCyc 27.1

Reaction steps:
1. (S)-(+)-allantoin [out] + H+ [out] => (S)-(+)-allantoin [in] + H+ [in] (location: inner membrane (sensu Gram-negative Bacteria))
   enzyme: allantoin transporter, encoded by allW (b0511); activated by allantoinase; evidence: experimental, PMID 37147430
2. (S)-(+)-allantoin + H2O => H+ + allantoate (EC 3.5.2.5)
   enzyme: allantoinase, encoded by allB (b0512); cofactors: Zn2+, Co2+; inhibited by Cu2+, L-dithiothreitol (competitive); Km (S)-(+)-allantoin 28600 µM, (S)-(+)-allantoin 37500 µM, (S)-(+)-allantoin 5500 µM, (S)-(+)-allantoin 6200 µM, (S)-(+)-allantoin 7300 µM, (S)-(+)-allantoin 9600 µM, (S)-(+)-allantoin 19500 µM, (S)-(+)-allantoin 79900 µM, (S)-(+)-allantoin 17000 µM; evidence: experimental, PMID 10601204, 11092864, 12486048, 19248789. Note: Either Zn2+ or Co2+ can fulfill the cofactor requirement of the enzyme. The Zn2+-supplemented enzyme is selective for the S isomer of allantoin [PMID 12486048, 19248789], while the Co2+-supplemented enzyme can also hydrolyze the R isomer at a slower rate. The kinetic properties of the enzyme change significantly with the metal cofactor. Values for the Zn2+-supplemented enzyme are reported below, since it likely represents the in vivo form [PMID 12486048].
3. 2 H+ + allantoate + H2O => S-ureidoglycine + ammonium + CO2 (EC 3.5.3.9)
   enzyme: allantoate amidohydrolase, encoded by allC (b0516); cofactors: Mn2+; evidence: experimental, PMID 10601204, 20038185, 19935661
4. S-ureidoglycine + H2O => S-ureidoglycolate + ammonium (EC 3.5.3.26)
   enzyme: (S)-ureidoglycine aminohydrolase, encoded by allE (b0515); cofactors: Mn2+; evidence: experimental, PMID 20038185
5. S-ureidoglycolate => urea + glyoxylate (EC 4.3.2.3)
   enzyme: ureidoglycolate lyase, encoded by allA (b0505); cofactors: Ni2+; evidence: experimental, PMID 10601204, 19935661, 24107613

Genes (5): allW, allB, allC, allE, allA

The pathway described above is: allantoin degradation to glyoxylate III

Identifier: PWY-5705
Pathway class: Allantoin Degradation
Sub-pathways: allantoin degradation to ureidoglycolate II (ammonia producing)
Linked pathways: glyoxylate -> glycolate and glyoxylate degradation I
References: PMID 34494882

Summary:
General Background

Allantoin is a common product of purine degradation. Allantoin is rich in nitrogen, and many organisms are able to degrade and recycle it. Some bacteria, including Bacillus fastidiosus, Delftia acidovorans and Ralstonia eutropha, do so under aerobic conditions, while others such as Escherichia coli, Streptococcus allantoicus and Providencia rettgeri do so only anaerobically.

Allantoin degradation is not limited to bacteria. Ureide-transporting plants convert fixed nitrogen in their roots to allantoin and allantoate, which are then transported to upper parts of the plant, where they are degraded to release the nitrogen. In addition, some fungi and animals also degrade allantoin.

The first step of the pathway, catalyzed by allantoinase, comprises the hydrolysis of the internal amide bond of (S)-(+)-allantoin, forming allantoate [PMID 786256]. This enzyme turned out to be common to all organisms that can degrade allantoin, and is the first step in all allantoin degradation pathways.

Allantoate is converted to S-ureidoglycine via one of two routes. In the first route, the nitrogen is liberated in a single step in the form of urea (EC 3.5.3.4), while in the other route it is liberated in the form of ammonia in two steps, via the intermediate S-ureidoglycine (starting with EC 3.5.3.9).

The next step in the pathway is the conversion of S-ureidoglycolate to glyoxylate. Similarly, this conversion can proceed with the liberation of either urea (EC 4.3.2.3) or ammonia (EC 3.5.3.19).

Several combinations of these routes have been documented. Some organisms possess pathways that produce solely urea (see allantoin degradation to glyoxylate I), some produce only ammonia (see allantoin degradation to glyoxylate II), and some produce both (see allantoin degradation to glyoxylate III). In addition, some anaerobic organisms can degrade allantoin to oxalurate instead of glyoxylate (see allantoin degradation IV (anaerobic)).

About This Pathway

In this hybrid pathway allantoate amidohydrolase and (S)-ureidoglycine aminohydrolase catalyze the first two deamination steps, producing S-ureidoglycolate and ammonia, while ureidoglycolate lyase gives rise to glyoxylate and urea. Glyoxylate could then enter general metabolism, where it would be converted by the successive action of three enzymes to 3-phosphoglycerate, feeding into glycolysis I (from glucose 6-phosphate) (see glycolate and glyoxylate degradation I). However, this route would imply that allantoin can serve as a sole source of carbon for E. coli, which it can not. It has been speculated that this pathway is not utilized in E. coli due to the low expression of ureidoglycolate lyase [PMID 19935661].
